Reaction: decanoyl-CoA + CoA + O2 + NAD(+) + H2O = octanoyl-CoA + NADH + acetyl-CoA + H(+) + H2O2
Mass and charge balanced.
Compounds:
- decanoyl-CoA (MNXM1092836; chebi:61430), C31H50N7O17P3S, charge -4, SMILES CCCCCCCCCC(=O)SCCNC(=O)CCNC(=O)[C@H](O)C(C)(C)COP(=O)([O-])OP(=O)([O-])OC[C@H]1O[C@@H](N2C=NC3=C2N=CN=C3N)[C@H](O)[C@@H]1OP(=O)([O-])[O-]
- CoA (MNXM727276; chebi:57287), C21H32N7O16P3S, charge -4, SMILES CC(C)(COP(=O)([O-])OP(=O)([O-])OC[C@H]1O[C@@H](N2C=NC3=C2N=CN=C3N)[C@H](O)[C@@H]1OP(=O)([O-])[O-])[C@@H](O)C(=O)NCCC(=O)NCCS
- O2 (MNXM735438; chebi:15379), O2, charge 0, SMILES O=O
- NAD(+) (MNXM8; chebi:57540), C21H26N7O14P2, charge -1, SMILES NC(=O)C1=CC=C[N+]([C@@H]2O[C@H](COP(=O)([O-])OP(=O)([O-])OC[C@H]3O[C@@H](N4C=NC5=C4N=CN=C5N)[C@H](O)[C@@H]3O)[C@@H](O)[C@H]2O)=C1
- H2O (WATER; mnx:WATER), H2O, charge 0, SMILES [H]O[H]
- octanoyl-CoA (MNXM1093479; chebi:57386), C29H46N7O17P3S, charge -4, SMILES CCCCCCCC(=O)SCCNC(=O)CCNC(=O)[C@H](O)C(C)(C)COP(=O)([O-])OP(=O)([O-])OC[C@H]1O[C@@H](N2C=NC3=C2N=CN=C3N)[C@H](O)[C@@H]1OP(=O)([O-])[O-]
- NADH (MNXM10; chebi:57945), C21H27N7O14P2, charge -2, SMILES NC(=O)C1=CN([C@@H]2O[C@H](COP(=O)([O-])OP(=O)([O-])OC[C@H]3O[C@@H](N4C=NC5=C4N=CN=C5N)[C@H](O)[C@@H]3O)[C@@H](O)[C@H]2O)C=CC1
- acetyl-CoA (MNXM1104266; chebi:57288), C23H34N7O17P3S, charge -4, SMILES CC(=O)SCCNC(=O)CCNC(=O)[C@H](O)C(C)(C)COP(=O)([O-])OP(=O)([O-])OC[C@H]1O[C@@H](N2C=NC3=C2N=CN=C3N)[C@H](O)[C@@H]1OP(=O)([O-])[O-]
- H(+) (MNXM1; mnx:PROTON), H, charge 1, SMILES [H+]
- H2O2 (MNXM732620; chebi:16240), H2O2, charge 0, SMILES [H]OO[H]

The same reaction in each source database:
- BiGG: Acetyl-CoA + Hydrogen peroxide + H+ + Nicotinamide adenine dinucleotide - reduced + Octanoyl-CoA (n-C8:0CoA) = Coenzyme A + Decanoyl-CoA (n-C10:0CoA) + H2O H2O + Nicotinamide adenine dinucleotide + O2 O2
- VMH: Nicotinamide adenine dinucleotide + Coenzyme A + Decanoyl-CoA (n-C10:0CoA) + O2 + Water => h + Nicotinamide adenine dinucleotide - reduced + Acetyl-CoA + Octanoyl-CoA (n-C8:0CoA) + Hydrogen peroxide

Names: Beta oxidation of long chain fatty acid

Source identifiers: BiGG FAOXC10080x, VMH FAOXC10C8x
MetaNetX MNXR99263
